butylene
Homo sapiens, Comparative Toxicogenomics Database, MeSH C558934

Butylene results in decreased expression of mRNA:
- FN1 (PMID 33064461)
